Dichloroacetic Acid
organism not stated, Comparative Toxicogenomics Database, MeSH D003999

Dichloroacetic Acid results in decreased activity of protein:
- PDK (PMID 12441371)

Interactions in context:
- GSTZ1 protein results in increased metabolism of Dichloroacetic Acid (PMID 24632415)
- [GSTZ1 protein results in increased metabolism of Dichloroacetic Acid] which results in increased chemical synthesis of glyoxylic acid (PMID 24632415)
